EC 1.3.3.3: coproporphyrinogen oxidase (BRENDA) (part 7 of 7)

Organism:
- chicken; Gallus gallus [Al-Hazimi 1987]
- ecotype Columbia; Arabidopsis thaliana [Pratibha 2017]
- strain 2.4.1, mutant strain JZ3534; Cereibacter sphaeroides [Zeilstra-Ryalls 2006]

References:
[Al-Hazimi 1987] Al-Hazimi, H.M.G.; Jackson, A.H.; Knight, D.W.; Lash, T.D. Synthetic and biosynthetic studies of porphyrins. Part 7. The Action of coproporphyrinogen oxidase on coproporphyrinogen-IV: Syntheses of protoporphyrin-XII, mesoporphyrin XIII, and related tricarboxylic porphyrins (1987), J. Chem. Soc. Perkin Trans. I, 1987, 265-276.
[Zeilstra-Ryalls 2006] Zeilstra-Ryalls, J.H.; Schornberg, K.L. Analysis of hemF gene function and expression in Rhodobacter sphaeroides 2.4.1 (2006), J. Bacteriol., 188, 801-804.
[Pratibha 2017] Pratibha, P.; Singh, S.K.; Srinivasan, R.; Bhat, S.R.; Sreenivasulu, Y. Gametophyte development needs mitochondrial coproporphyrinogen III oxidase function (2017), Plant Physiol., 174, 258-275 .